AQP2: pathway-derived functional interactions
Reactome functional interaction network. Organism: Homo sapiens.

- AQP2 is acted on by [catalysis] MYO5B, PRKACA, PRKACB, PRKACG, RAB11A, RAB11FIP2.
- AQP2 is acted on by [expression control] CREB1, TFAP2A.